A compound

[Properties]
Formula: C29H36O15
Exact mass: 624.2054
Mol weight: 624.59

[Classification]
Glycosides > O-glycosides > Phenolic glycosides

This compound is Verbascoside.
KEGG compound C10501
Also called: Acteoside

[Cross-references]
CAS: 61276-17-3
PubChem: 12684
KNApSAcK: C00002783
NIKKAJI: J128.644G
